Pathway: 7-cyano-7-deazaguanine biosynthesis
Organism: Shewanella sp. (strain MR-4)

Class: Purine metabolism

Member: 7-cyano-7-deazaguanine synthase, gene queC (Shewmr4_2059), UniProt Q0HII5, EC 6.3.4.20
  7-carboxy-7-carbaguanine + NH4(+) + 2 ATP => 7-cyano-7-carbaguanine + 2 AMP + 2 diphosphate + 2 H(+) [RHEA:27982]
  7-carboxy-7-carbaguanine + ATP + H(+) => 7-carboxyadenylyl-7-carbaguanine + diphosphate [RHEA:85175]
  7-carboxyadenylyl-7-carbaguanine + NH4(+) => 7-amido-7-carbaguanine + AMP + 2 H(+) [RHEA:85179]
  7-amido-7-carbaguanine + ATP => 7-iminomethyladenylyl-7-carbaguanine + diphosphate [RHEA:85183]
  7-iminomethyladenylyl-7-carbaguanine => 7-cyano-7-carbaguanine + AMP + H(+) [RHEA:85187]
  Cofactors: Zn(2+)
  Evidence for the pathway: by sequence model
